cyclooctaamylose (cpd24452) in ModelSEED biochemistry

formula C48H80O40, charge 0, mass 1296.0; SMILES OC[C@H]1O[C@@H]2O[C@H]3[C@H](O)[C@@H](O)[C@@H](O[C@H]4[C@H](O)[C@@H](O)[C@@H](O[C@H]5[C@H](O)[C@@H](O)[C@@H](O[C@H]6[C@H](O)[C@@H](O)[C@@H](O[C@H]7[C@H](O)[C@@H](O)[C@@H](O[C@H]8[C@H](O)[C@@H](O)[C@@H](O[C@H]9[C@H](O)[C@@H](O)[C@@H](O[C@H]1[C@H](O)[C@@H]2O)O[C@@H]9CO)O[C@@H]8CO)O[C@@H]7CO)O[C@@H]6CO)O[C@@H]5CO)O[C@@H]4CO)O[C@@H]3CO; InChIKey GDSRMADSINPKSL-SONXGWSZSA-N

Synonyms: cyclooctapentylose; g-cyclodextrin; gamma-cyclodextrin; gamma-dextrin; ringdex c

MetaCyc CPD-3783

Formed in:
- cyclooctaamylose [outside] <=> cyclooctaamylose [inside] (rxn29416)
- H+ [outside] + cyclooctaamylose [outside] <=> H+ [inside] + cyclooctaamylose [inside] (rxn29585)
- H2O [inside] + ATP [inside] + cyclooctaamylose [outside] => ADP [inside] + Phosphate [inside] + H+ [inside] + cyclooctaamylose [inside] (rxn29754)
- H+ [inside] + cyclooctaamylose [outside] <=> H+ [outside] + cyclooctaamylose [inside] (rxn29836)